A KEGG ortholog group

[Diseases]
- Microphthalmia (H01027)

[Functional classification]
- KEGG Orthology (KO) > Brite Hierarchies > Protein families: genetic information processing > Transcription factors
- Transcription factors > Eukaryotic type > Helix-turn-helix > Homeo domain Paired-related

Name of this ortholog: visual system homeobox protein 2
KEGG ortholog K09336
Symbol: VSX2, CHX10

[Genes in model organisms]
- Homo sapiens (human): VSX2
- Mus musculus (house mouse): Vsx2
- Drosophila melanogaster (fruit fly): Vsx2
- Caenorhabditis elegans (nematode): ceh-10
- Rattus norvegicus (rat): Vsx2
- Danio rerio (zebrafish): vsx2
